Causal activity model. Organism: Homo sapiens.

1. intracellularly cGMP-activated cation channel activity, enabled by intracellular cyclic nucleotide activated cation channel complex (made of CNGA3, CNGB3) [direct assay: PMID 12815043]
   sodium(1+) (located in extracellular region) + calcium(2+) (located in extracellular region) => calcium(2+) (located in cytosol) + sodium(1+) (located in cytosol) [PMID 12815043]
   occurs in: photoreceptor outer segment membrane (part of retinal cone cell) [GO_REF:0000024]
   part of: visual perception [PMID 10958649, PMID 11536077, PMID 15712225]
   small-molecule activator (+): 3',5'-cyclic GMP(1-) (located in cytosol)
2. calcium sensitive guanylate cyclase activator activity, enabled by GUCA1C [mutant phenotype: PMID 35328663]
   input: GUCY2D [PMID 35328663]
   occurs in: photoreceptor outer segment membrane (part of retinal cone cell) [PMID 11860507]
   part of: cellular response to calcium ion (part of visual perception) [PMID 35328663]
   small-molecule inhibitor (-): calcium(2+) (located in cytosol)
   directly positively regulates (+) step 3 (GUCY2D guanylate cyclase activity) [mutant phenotype: PMID 30622141]
3. guanylate cyclase activity, enabled by GUCY2D [direct assay: PMID 21928830, PMID 30319355]
   GTP(4-) (located in cytosol) => 3',5'-cyclic GMP(1-) (located in cytosol) [PMID 21928830, PMID 30319355]
   occurs in: photoreceptor outer segment membrane (part of retinal cone cell) [PMID 7912093]
   part of: photoresponse recovery (part of regulation of opsin-mediated signaling pathway (part of visual perception)) [PMID 9888789]

Gene products: CNGA3, CNGB3, GUCA1C, GUCY2D

Model: cGMP recovery by CGAP3 and RetGC1 through negative feedback loop in cones_Visual perception (Human)